MNXR110597: R06858

Reaction: diphosphate (MNXM11) + CO2 (MNXM13) + demethylphylloquinone (MNXM35431) = 1,4-dihydroxy-2-naphthoate (MNXM552) + phytyl diphosphate (MNXM741281)
Not balanced or not checked.
Compounds:
- diphosphate (MNXM11; chebi:33019), HO7P2, charge -3, SMILES [H]OP(=O)([O-])OP(=O)([O-])[O-]
- CO2 (MNXM13; chebi:16526), CO2, charge 0, SMILES O=C=O
- demethylphylloquinone (MNXM35431; chebi:31087), C30H44O2, charge 0, SMILES C/C(=C\CC1=CC(=O)C2=C(C=CC=C2)C1=O)CCC[C@H](C)CCC[C@H](C)CCCC(C)C
- 1,4-dihydroxy-2-naphthoate (MNXM552; chebi:11173), C11H7O4, charge -1, SMILES O=C([O-])C1=C(O)C2=C(C=CC=C2)C(O)=C1
- phytyl diphosphate (MNXM741281; chebi:75434), C20H39O7P2, charge -3, SMILES C/C(=C\COP(=O)([O-])OP(=O)([O-])[O-])CCC[C@H](C)CCC[C@H](C)CCCC(C)C
EC numbers: 2.5.1.-

The same reaction in each source database:
- ModelSEED rxn04673 (R06858): 1-4-Dihydroxy-2-naphthoate + Phytyl diphosphate = CO2 + PPi + 2 H+ + Demethylphylloquinone
